Jann_1107 regulon
Oceanicola granulosus HTCC2516, RegPrecise 3

Biological process: Sugar utilization
Regulator family: LacI
Regulator locus tag: OG2516_10511
Regulog: Jann_1107 - Rhodobacterales
Regulator type: Transcription factor
Regulation mode: repressor
Size: 10 genes in 1 operons
Method: comparative genomics reconstruction; positions are relative to the first gene's start codon

Regulated operons:
Operon Jann_2640-Jann_3701-Jann_3700-Jann_3699-PF03766-PF00815-PF07366-3-COG1028-Jann_1107-PF07366-2
  Site: CCTTGCAAGCGCATGCAAGG at -50 (score 5)
  Jann_2640 (OG2516_10551): Sugar ABC transporter, ATP-binding protein
  Jann_3701 (OG2516_10546): Sugar ABC transporter, substrate-binding protein
  Jann_3700 (OG2516_10541): Sugar ABC transporter, inner membrane protein
  Jann_3699 (OG2516_10536): Sugar ABC transporter, inner membrane protein
  PF03766 (OG2516_10531): Protein of unknown function DUF1486
  PF00815 (OG2516_10526): Histidinol dehydrogenase
  PF07366-3 (OG2516_10521): Protein of unknown function DUF1486
  COG1028 (OG2516_10516): short-chain dehydrogenase/reductase SDR
  Jann_1107 (OG2516_10511): Transcriptional regulator, LacI family
  PF07366-2 (OG2516_10506): Protein of unknown function DUF1486
